Candidate Homo sapiens genes, from OCR of the figure and alias matching: NOTCH1, ADAM17, AREG, EGFR

Caption: The ADAM17/EGFR axis. The EGFR/ADAM17 positive feedback loop likely involves activation of ADAM17 via the EGFR/MAPK pathway and direct interaction of ERK1/2 with ADAM17. Additionally, by cleavage of Notch1 from a non-small lung carcinoma cell line ADAM17 regulates transcription of EGFR mRNA and increases EGFR expression on the cell surface, providing another mechanism contributing to positive feedback regulation.
Paper: The EGFR-ADAM17 Axis in Chronic Obstructive Pulmonary Disease and Cystic Fibrosis Lung Pathology. Marta Stolarczyk, et al. Mediators Inflamm. 2018;2018:1067134. PMC5818912, F4
Pathway figure: The ADAM17/EGFR axis
